MNXR195245: lipid-phosphate phosphatase

Reaction: N-(acetyl)-sphing-4-enine + phosphate = N-(acetyl)-sphing-4-enine-1-phosphate + H2O
Mass and charge balanced.
Compounds:
- N-(acetyl)-sphing-4-enine (MNXM1107513; chebi:46979), C20H39NO3, charge 0, SMILES CCCCCCCCCCCCC/C=C/[C@@H](O)[C@H](CO)NC(C)=O
- phosphate (MNXM9; chebi:43474), HO4P, charge -2, SMILES [H]OP(=O)([O-])[O-]
- N-(acetyl)-sphing-4-enine-1-phosphate (MNXM739044; chebi:85375), C20H38NO6P, charge -2, SMILES CCCCCCCCCCCCC/C=C/[C@@H](O)[C@H](COP(=O)([O-])[O-])NC(C)=O
- H2O (WATER; mnx:WATER), H2O, charge 0, SMILES [H]O[H]
EC numbers: 3.1.3.76 (lipid-phosphate phosphatase)

The same reaction in each source database:
- SABIO-RK 15875: H2O + N-Acetylsphingosine 1-phosphate = Phosphate + N-Acetylsphingosine
